IFIT1 (Homo sapiens): relations recorded in Comparative Toxicogenomics Database
Gene-to-gene relations here were derived automatically, often by joining two papers through a shared chemical. They need not mean that one gene acts on the other.

IFIT1 has its expression controlled by IFNA1 [PMID 20370541]; IFNA13 [PMID 20370541]; IRF7 [PMID 31154625]; NOG [PMID 27188386]; PPARA [PMID 19710929]; TGFB1 [PMID 30165855]; TNF.
IFIT1 has its state changed by AQP7 [PMID 11972053, 32406909]; AQP9 [PMID 11972053, 19341753, 32406909]; AS3MT [PMID 28537708, 32406909]; CTSL [PMID 23968587, 32406909]; GSTO1 [PMID 16930657, 32406909]; PNP [PMID 12928150, 19248796, 32406909]; SLCO1B1 [PMID 16479312, 32406909].
IFIT1 is affected by (-)-demecolcine [PMID 23649840]; (-)-epigallocatechin 3-gallate [PMID 22079256, 32512070]; 17beta-estradiol [PMID 15289156, 19484750, 19619570, 20106945, 21185374, 30165855 and 1 more]; 2,2',4,4',5,5'-hexachlorobiphenyl [PMID 23146750]; 2,2',4,4'-Tetrabromodiphenyl ether [PMID 23146750, 31675489]; 2,3,7,8-tetrachlorodibenzodioxine [PMID 12377990, 15644576, 16704738, 19619570, 19770486]; 2,4,6-tribromophenol [PMID 31675489]; 2,4-dibromophenyl 2,4,6-tribromophenyl ether [PMID 31675489]; 3,3',5,5'-tetrabromobisphenol A [PMID 31675489]; 3,3',5-triiodo-L-thyronine [PMID 23397585]; 5-fluorouracil [PMID 17039268]; 6alpha-methylprednisolone [PMID 19192274]; Copper [PMID 24690739]; Didecyldimethylammonium [PMID 32763356]; Lactic Acid [PMID 30851411]; N(alpha)-methyl-L-tryptophan [PMID 31054353]; Nicotine [PMID 31154625]; S-(1,2-dichlorovinyl)-L-cysteine [PMID 33725128, 35811015]; aflatoxin B1 [PMID 27153756]; all-trans-retinoic acid [PMID 15894607, 21934132, 23830798, 33167477]; alpha phellandrene [PMID 25075043]; antimycin A [PMID 33512557]; arsenite(3-) [PMID 32406909]; azathioprine [PMID 19192274, 22623647]; benzene [PMID 20359517, 33064461].
IFIT1 is affected by benzo[a]pyrene [PMID 19152381, 19770486, 20713471, 21569818, 21632981, 23735875 and 2 more]; bicalutamide [PMID 15638997]; bis(2-chloroethyl) sulfide [PMID 25102026]; bisphenol A [PMID 29275510, 31675489, 32156529]; butan-1-ol [PMID 29432896]; cadmium atom [PMID 31082426]; calcitriol [PMID 12040012, 16002434]; cisplatin [PMID 27392435]; copper(II) chloride [PMID 17211630]; copper(II) sulfate [PMID 19549813]; crocidolite asbestos [PMID 24160326, 25351596]; cyclosporin A [PMID 19770486, 20106945, 21632981, 25562108, 27989131]; cytarabine [PMID 21198554]; decabromodiphenyl ether [PMID 31675489]; diallyl trisulfide [PMID 34995734]; dichloromethane [PMID 20359517]; diclofenac [PMID 19192274]; dicrotophos [PMID 28302478]; dimethylarsinous acid [PMID 20886546, 23876855]; disulfiram [PMID 24690739]; dorsomorphin [PMID 27188386]; doxorubicin [PMID 29803840, 30031762]; ethylbenzene [PMID 20359517]; gadodiamide [PMID 20959327]; gemcitabine [PMID 17039268].
IFIT1 is affected by genistein [PMID 26865667]; hydrogen peroxide [PMID 20044591]; hydroquinone [PMID 31256213]; leflunomide [PMID 28988120]; lipopolysaccharide [PMID 15860229, 24056979, 25890327, 26582142, 27339419, 27385120 and 2 more]; methyl methanesulfonate [PMID 23649840]; methylarsonous acid [PMID 22108045, 23876855]; methylmercury chloride [PMID 23179753]; mono(2-ethylhexyl) phthalate [PMID 36695872]; nickel sulfate [PMID 18651567, 22714537]; o-xylene [PMID 20359517]; paracetamol [PMID 21420995, 29067470]; paraquat [PMID 34097952]; pentanal [PMID 26079696]; perfluorooctanoic acid [PMID 37738295]; permethrin [PMID 37047231]; phenylmercury acetate [PMID 26272509, 27188386]; pirinixic acid [PMID 19710929]; poly(I:C) [PMID 31154625]; potassium chromate [PMID 22079256]; prednisolone [PMID 19192274, 28003376]; progesterone [PMID 20864642]; propanal [PMID 26079696]; protein kinase inhibitor [PMID 28003376]; quercetin [PMID 21632981].
IFIT1 is affected by ruxolitinib [PMID 22941906]; silicon dioxide [PMID 22300531, 23221170, 25895662, 29341224]; sodium arsenite [PMID 12727804, 22714537, 23876855, 25493608]; sodium aurothiomalate [PMID 19192274]; sulforaphane [PMID 31838189]; sunitinib [PMID 31533062]; tamoxifen [PMID 19155303]; temozolomide [PMID 31758290]; tert-butyl hydroperoxide [PMID 15336504]; testosterone [PMID 21475673]; tofacitinib [PMID 22941906, 25487280]; toluene [PMID 20359517]; trichloroethene [PMID 20359517, 33387578]; trichostatin A [PMID 24935251, 28542535]; tungsten molecular entity [PMID 28666766]; urethane [PMID 28818685]; valproic acid [PMID 24935251, 25979313, 28001369, 29154799]; zidovudine [PMID 20370541].
IFIT1 is in a complex with G3BP1.